Pathway: AMP biosynthesis via salvage pathway
Organism: Prosthecochloris aestuarii (strain DSM 271 / SK 413)

Class: Purine metabolism

Sub-pathway: AMP from ADP
Step 1 of 1: Adenylate kinase, gene adk (Paes_1168), UniProt B4S810, EC 2.7.4.3
  AMP + ATP = 2 ADP [RHEA:12973]
  Location: Cytoplasm
  Evidence for the pathway: by sequence model

Sub-pathway: AMP from adenine
Step 1 of 1: Adenine phosphoribosyltransferase, gene apt (Paes_1789), UniProt B4S410, EC 2.4.2.7
  AMP + diphosphate = 5-phospho-alpha-D-ribose 1-diphosphate + adenine [RHEA:16609]
  Location: Cytoplasm
  Function: Catalyzes a salvage reaction resulting in the formation of AMP, that is energically less costly than de novo synthesis.
  Evidence for the pathway: by sequence model
